Pdia6: innate immunity interactions
Curated in InnateDB. Organism: Mus musculus.

- Complex of 12 interactors (physical association). pull down, B cell, B-lymphoma cell line, PMID 21186367
- Complex of 20 interactors (physical association). pull down, B cell, B-lymphoma cell line, PMID 21186367
- Complex of 291 interactors (physical association; G3bp1 rna, Mug1 rna, Sepsecs rna, Kif24 rna, Rtn3 rna, Tmem210 rna, Bpifb5 rna, Bcas1 rna, Mamld1 rna, 4933411K16Rik rna, Mfge8 rna, Tead3 rna, Cope rna, P4htm rna, Dnttip1 rna, Rab11fip2 rna, Dnajc10 rna, Src rna, Fbxo28 rna, Fstl4 rna, Mrpl15 rna, Zc3h10 rna, Mob3b rna, Mt4 rna, Bdkrb1 rna, Hmox1 rna, 6030452D12Rik rna, Ubr3 rna, Ikbke rna, Ctnna1 rna, Dcaf7 rna, Kndc1 rna, Camk1g rna, Dcaf5 rna, Hira rna, Ranbp2 rna, Kpnb1 rna, Mink1 rna, BC025446 rna, 1700019G17Rik rna, Ddx17 rna, Taar9 rna, Pgf rna, Mapk8ip2 rna, Rps2 rna, Slc25a4 rna, Chid1 rna, Slc25a1 rna, Pycrl rna, Tmprss3 rna, Gm6460 rna, Draxin rna, Tnxb rna, Fus rna, Rangap1 rna, Stk17b rna, Gtpbp6 rna, Fgfr4 rna, Miox rna, 2310061C15Rik rna, Tnrc6c rna, Nlrc5 rna, Epn1 rna, Dlst rna, Neu1 rna, Asb13 rna, Rere rna, Luc7l2 rna, Srsf1 rna, Ccnc rna, Ebf4 rna, Chd4 rna, Mknk2 rna, Hadh rna, Scarf2 rna, 2310036O22Rik rna, Acsf2 rna, Cxcr4 rna, Ddi2 rna, Mtch2 rna, Zfp692 rna, Ifngr2 rna, March6 rna, Rundc3a rna, Snhg3 rna, Kpna2 rna, Sox15 rna, BC005537 rna, Hdac10 rna, Pcsk7 rna, Npm3 rna, Pfkl rna, Gabarap rna, Serpina10 rna, Ddx51 rna, Sdk2 rna, Csnk1g2 rna, Pi4ka rna, Rnf115 rna, Sumo3 rna, Gnpat rna, Masp2 rna, Tbrg4 rna, Vamp2 rna, Sdf2l1 rna, Alg9 rna, Cth rna, Parvg rna, Tssk5 rna, Sh3rf1 rna, Zranb2 rna, Sec24c rna, Recql5 rna, Psmd6 rna, Parl rna, Rsl24d1 rna, Rnf5 rna, Mdn1 rna, Rab4b rna, Rexo1 rna, Thumpd3 rna, Atp13a2 rna, Pou2af1 rna, Timm23 rna, Chd3 rna, Tmbim6 rna, Ifrd2 rna, Srsf5 rna, Gnas rna, Smg5 rna, Hnrnpab rna, Mal rna, Pex19 rna, Srpr rna, Rnf4 rna, Olfr1163 rna, Traf2 rna, Bap1 rna, Aspa rna, Shisa5 rna, Acaca rna, Ddx50 rna, Olfr684 rna, Rbx1 rna, Coq6 rna, Dtnb rna, Eif4g1 rna, Morc2a rna, Opn5 rna, Anapc2 rna, Lrrc33 rna, Rabggtb rna, Pdia6 rna, Tcf3 rna, Glt8d1 rna, Wdr61 rna, Inhbb rna, Adnp2 rna, Ilf3 rna, Ubp1 rna, Ranbp3 rna, R3hdm1 rna, Mcm7 rna, Xrn2 rna, Hiat1 rna, Mcm4 rna, Pa2g4 rna, P2rx4 rna, Dand5 rna, Slc29a1 rna, Elovl1 rna, Ccna2 rna, Rbm38 rna, Dtymk rna, Appbp2 rna, ORF61 rna, Mef2d rna, Mkrn1 rna, Tkt rna, Ddx49 rna, Dgkz rna, Amy1 rna, Nat10 rna, Ankzf1 rna, Cabin1 rna, Ptp4a2 rna, Lactb2 rna, Pml rna, Imp3 rna, Polr2d rna, Bst2 rna, Emd rna, 2010204K13Rik rna, D4Wsu53e rna, Lrrc71 rna, Rcl1 rna, Arhgap23 rna, Ahcy rna, Bhlhe40 rna, Cyb5r1 rna, Bag3 rna, Ivns1abp rna, Lphn1 rna, Ak2 rna, Spcs3 rna, Tug1 rna, Nedd8 rna, B4galt1 rna, Pitpnm2 rna, 2410001C21Rik rna, Actc1 rna, Rasal1 rna, Rnf123 rna, TDPOZ1 rna, 1300001I01Rik rna, Xrcc6bp1 rna, Rer1 rna, Cyb5b rna, Pcnp rna, Stmn1 rna, Nup62 rna, Gna11 rna, Ncapd2 rna, Dpp7 rna, Vipas39 rna, Arfgap1 rna, Cd72 rna, Mll2 rna, Klhdc2 rna, Mll3 rna, Rmnd1 rna, 2810008D09Rik rna, Wdr77 rna, Slc35c2 rna, Tlk2 rna, Pdcd6 rna, Irf3 rna, Rgl2 rna, Rrnad1 rna, Clk1 rna, BC005624 rna, Zcchc17 rna, Fermt3 rna, Dync1li1 rna, Ing4 rna, Ace rna, Mettl22 rna, Tef rna, Dnaja3 rna, Pafah1b3 rna, Pdcd11 rna, Atp2a1 rna, Sall1 rna, Ctsa rna, Atg4d rna, Rbm6 rna, Slc25a12 rna, Psmb7 rna, Dctn2 rna, Ino80 rna, Chtop rna, Fbxl3 rna, Bmi1 rna, Csnk1d rna, Arl1 rna, Clcn4-2 rna, Tuba3a rna, Oxct1 rna, Trim25 rna, Tbc1d23 rna, Pnp rna, Mbtd1 rna, Trim11 rna, Akt3 rna, Kif1c rna, Prpsap1 rna, Smap2 rna, Larp1 rna, Olfr456 rna, Supt4h1 rna, Spata2 rna, Uhrf1bp1l rna, Sae1 rna). rna immunoprecipitation, B cell, spleen, PMID 23553835
- Eed interacts with Pdia6 (physical association). coimmunoprecipitation, stem cell, embryo, PMID 24457600; affinity chromatography technology, PMID 24457600